a ganglioside GD1b + CMP-N-acetyl-beta-neuraminate = a ganglioside GT1balpha + CMP + H(+)
Rhea reaction RHEA:57656

Left side:
- a ganglioside GD1b [β-D-galactosyl-(1→3)-N-acetyl-β-D-galactosaminyl-(1→4)-[α-N-acetylneuraminosyl-(2→8)-α-N-acetylneuraminosyl-(2→3)]-β-D-galactosyl-(1→4)-β-D-glucosyl-(1↔1')-ceramide(2−)]: CHEBI:82939; formula C52H82N4O39R2, charge -2; SMILES *C(=O)N[C@@H](CO[C@@H]1O[C@H](CO)[C@@H](O[C@@H]2O[C@H](CO)[C@H](O[C@@H]3O[C@H](CO)[C@H](O)[C@H](O[C@@H]4O[C@H](CO)[C@H](O)[C@H](O)[C@H]4O)[C@H]3NC(C)=O)[C@H](O[C@]3(C(=O)[O-])C[C@H](O)[C@@H](NC(C)=O)[C@H]([C@H](O)[C@@H](CO)O[C@]4(C(=O)[O-])C[C@H](O)[C@@H](NC(C)=O)[C@H]([C@H](O)[C@H](O)CO)O4)O3)[C@H]2O)[C@H](O)[C@H]1O)[C@@H](*)O
- CMP-N-acetyl-beta-neuraminate [CMP-N-acetyl-β-neuraminate(2−)]: CHEBI:57812; formula C20H29N4O16P, charge -2; SMILES CC(=O)N[C@H]1[C@H]([C@H](O)[C@H](O)CO)O[C@](OP(=O)([O-])OC[C@H]2O[C@@H](n3ccc(N)nc3=O)[C@H](O)[C@@H]2O)(C(=O)[O-])C[C@@H]1O
Right side:
- a ganglioside GT1balpha [β-D-galactosyl-(1→3)-[N-acetyl-α-neuraminosyl-(2→6)]-N-acetyl-β-galactosaminyl-(1→4)-[N-acetyl-α-neuraminosyl-(2→8)-N-acetyl-α-neuraminosyl-(2→3)]-β-D-galactosyl-(1→4)-β-D-glucosyl-(1↔1')-ceramide(3−)]: CHEBI:142069; formula C63H98N5O47R2, charge -3; SMILES [1*][C@@H](O)[C@H](CO[C@@H]1O[C@H](CO)[C@@H](O[C@@H]2O[C@H](CO)[C@H](O[C@@H]3O[C@H](CO[C@]4(C(=O)[O-])C[C@H](O)[C@@H](NC(C)=O)[C@H]([C@H](O)[C@H](O)CO)O4)[C@H](O)[C@H](O[C@@H]4O[C@H](CO)[C@H](O)[C@H](O)[C@H]4O)[C@H]3NC(C)=O)[C@H](O[C@]3(C(=O)[O-])C[C@H](O)[C@@H](NC(C)=O)[C@H]([C@H](O)[C@@H](CO)O[C@]4(C(=O)[O-])C[C@H](O)[C@@H](NC(C)=O)[C@H]([C@H](O)[C@H](O)CO)O4)O3)[C@H]2O)[C@H](O)[C@H]1O)NC([2*])=O
- CMP [cytidine 5'-monophosphate(2−)]: CHEBI:60377; formula C9H12N3O8P, charge -2; SMILES Nc1ccn([C@@H]2O[C@H](COP(=O)([O-])[O-])[C@@H](O)[C@H]2O)c(=O)n1
- H(+) [hydron]: CHEBI:15378; formula H, charge 1; SMILES [H+]
Reaction SMILES (left to right): *C(=O)N[C@@H](CO[C@@H]1O[C@H](CO)[C@@H](O[C@@H]2O[C@H](CO)[C@H](O[C@@H]3O[C@H](CO)[C@H](O)[C@H](O[C@@H]4O[C@H](CO)[C@H](O)[C@H](O)[C@H]4O)[C@H]3NC(C)=O)[C@H](O[C@]3(C(=O)[O-])C[C@H](O)[C@@H](NC(C)=O)[C@]([H])([C@H](O)[C@@H](CO)O[C@]4(C(=O)[O-])C[C@H](O)[C@@H](NC(C)=O)[C@]([H])([C@H](O)[C@H](O)CO)O4)O3)[C@H]2O)[C@H](O)[C@H]1O)[C@@H](*)O.[H][C@@]1([C@H](O)[C@H](O)CO)O[C@](OP(=O)([O-])OC[C@H]2O[C@@H](N3C=CC(N)=NC3=O)[C@H](O)[C@@H]2O)(C(=O)[O-])C[C@H](O)[C@H]1NC(C)=O>>[1*][C@@H](O)[C@H](CO[C@@H]1O[C@H](CO)[C@@H](O[C@@H]2O[C@H](CO)[C@H](O[C@@H]3O[C@H](CO[C@]4(C(=O)[O-])C[C@H](O)[C@@H](NC(C)=O)[C@]([H])([C@H](O)[C@H](O)CO)O4)[C@H](O)[C@H](O[C@@H]4O[C@H](CO)[C@H](O)[C@H](O)[C@H]4O)[C@H]3NC(C)=O)[C@H](O[C@]3(C(=O)[O-])C[C@H](O)[C@@H](NC(C)=O)[C@]([H])([C@H](O)[C@@H](CO)O[C@]4(C(=O)[O-])C[C@H](O)[C@@H](NC(C)=O)[C@]([H])([C@H](O)[C@H](O)CO)O4)O3)[C@H]2O)[C@H](O)[C@H]1O)NC([2*])=O.NC1=NC(=O)N([C@@H]2O[C@H](COP(=O)([O-])[O-])[C@@H](O)[C@H]2O)C=C1.[H+]
Status: approved, chemically balanced.
General form of 1 reaction(s):
- a ganglioside GD1b (d18:1(4E)) + CMP-N-acetyl-beta-neuraminate = a ganglioside GT1balpha  (d18:1(4E)) + CMP + H(+) (RHEA:77699)

Literature: PMID:8737242
